Automatic matches of the figure's words to Homo sapiens gene names (unchecked): CGAS, IRF3, CCL5, RRM2, CXCL10
Automatic matches of the figure's words to Mus musculus gene names (unchecked): Cgas, Irf3, Ccl5, Rrm2, Cxcl10

Caption: The combination of RRM2 silencing and radiotherapy promotes the activation of cGAS/STING signaling pathway in LUAD cells. Knockdown RRM2 increases DNA damage accompanies by the increase of dsDNA in cytoplasm. Radiation also induces dsDNA accumulation in cytoplasm. The dsDNA fragments activate cGAS and then upregulate STING. Activated STING promotes the phosphorylation of IRF3. This triggers their translocation into the nucleus and results in the increased transcription and secretion of type I IFN genes, including IFNβ, CCL5 and CXCL10
Paper: RRM2 silencing suppresses malignant phenotype and enhances radiosensitivity via activating cGAS/STING signaling pathway in lung adenocarcinoma. Xueping Jiang, et al. Cell Biosci. 2021;11:74. PMC8051110, F10
Pathway figure: Combination of RRM2 silencing and radiotherapy promotes the activation of cGAS/STING signaling pathway in LUAD cells
